RPS6KB1: innate immunity interactions
Curated in InnateDB. Organism: Homo sapiens.

APP interacts with RPS6KB1 (physical association). protein array, PMID 21832049
Complex of 3 interactors (ubiquitination reaction; RPS6KB1 as enzyme, PDCD4 as enzyme target, RPS6KB1 as enzyme). enzymatic study, PMID 17053147
POLDIP3 interacts with RPS6KB1 (physical association). coimmunoprecipitation, kidney cell line, PMID 18423201; affinity chromatography technology, PMID 15341740
Phosphorylation (phosphorylation reaction). in-gel kinase assay, B cell, plasmacytoma cell line, PMID 11162588; protein kinase assay, B cell, plasmacytoma cell line, PMID 11162588
Phosphorylation of Irs1 by RPS6KB1 (phosphorylation reaction; RPS6KB1 as enzyme, Irs1 as enzyme target). in-gel kinase assay, B cell, plasmacytoma cell line, PMID 11162588; protein kinase assay, B cell, plasmacytoma cell line, PMID 11162588
Phosphorylation of PDCD4 by RPS6KB1 (phosphorylation reaction; RPS6KB1 as enzyme, PDCD4 as enzyme target). protein kinase assay, PMID 17053147
RPS6KB1 interacts with EIF3B (physical association). coimmunoprecipitation, kidney cell line, PMID 16286006; affinity chromatography technology, PMID 16286006; affinity chromatography technology, PMID 18423201
RPS6KB1 interacts with ELAVL1 (physical association; RPS6KB1 rna). anti bait coimmunoprecipitation, epithelial cell, cervical cancer cell line, PMID 19322201
RPS6KB1 interacts with MTOR (physical association). coimmunoprecipitation, stromal cell, uterine endometrium, PMID 15760907; affinity chromatography technology, PMID 12150926; affinity chromatography technology, PMID 15899889; affinity chromatography technology, PMID 15905173; affinity chromatography technology, PMID 12150925; affinity chromatography technology, PMID 14679009; affinity chromatography technology, PMID 10971657; affinity chromatography technology, PMID 12718876; affinity chromatography technology, PMID 15760907
RPS6KB1 interacts with PDK1 (physical association). coimmunoprecipitation, kidney cell line, PMID 16286006
RPS6KB1 interacts with PRKCZ (physical association). anti tag coimmunoprecipitation, embryonic kidney cell line, PMID 16931574; affinity chromatography technology, PMID 16931574
RPS6KB1 interacts with TERT (physical association). affinity chromatography technology, PMID 15843522; coimmunoprecipitation, natural killer cell, lymphoma cell line, PMID 15843522
TRAF4 interacts with RPS6KB1 (physical association). two hybrid, PMID 12801526; anti tag coimmunoprecipitation, kidney cell line, PMID 12801526; affinity chromatography technology, PMID 12801526